Organism: Homo sapiens
Source: UniProt tissue, tissue

Members (4):
ACKR3, CEMIP, RAB25, SRCIN1

Category: Normal breast tissue